Differences in mitochondrial function in PMCA-deficient PC12 cells
The Puzzling Role of Neuron-Specific PMCA Isoforms in the Aging Process. Tomasz Boczek, et al. Int J Mol Sci. 2019 Dec;20(24):6338. PMC6941135, F1

Differences in mitochondrial function in PMCA-deficient PC12 cells. Higher resting [Ca2+]i that reflected a partial loss of calcium clearing potency might sensitize mitochondria to buffer cytosolic calcium transients. Because PMCA operates as a 1Ca2+/1H+ antiporter, the extrusion of Ca2+ introduces large quantities of H+ that are readily transported to mitochondria. Due to alkalization of mitochondrial matrix in steady-state conditions and because pHcyto was higher, but still lower than pHmito, in the cells increased pH gradient which could drive a higher rate of ATP synthesis, more significantly in PC12_2 cells. The loss of fast acting PMCA2 could stimulate other ATP-dependent Ca2+ extruding proteins to restore [Ca2+]c, thereby increasing cellular demand for ATP. Also, in this line, OXPHOS rather than anaerobic glycolysis was a main energy supplying pathway. Interestingly, knockdown of PMCA3 isoform did not change the rate of OXPHOS. However, enhanced lactate release and greater sensitivity of the ATP level to glucose withdrawal in the presence of pyruvate suggests the reliance on anaerobic glycolysis, so the local synthesis of ATP may be sufficient to provide an adequate amount of energy. Other details are in the text. PMCA - plasma membrane Ca2+-ATPase.

Candidate Homo sapiens genes, from OCR of the figure and alias matching: PC, PCA3, FLVCR1, ATP2B3, CA11, GKN1, TBX5, FBXW11, SELENBP1
